SynGO synapse annotation of Ppfia2
Organism: Rattus norvegicus
Type: Gene Ontology causal activity model
Rationale: - Postembedding immunogold EM of adult rat cerebral cortex was performed using 254.2 anti-liprin2-antibody. - Fig5B-C: EM images show the expression of gold particles adjacent to the postsynaptic membrane. - Fig5E quantifies the distribution of gold particles relative to the postsynaptic membrane (value of 0). The high peak within 50 nm of the postsynaptic membrane is suggestive of liprin-alpha 2 being localized in close proximity to the postsynaptic membrane in the postsynaptic specialization. - Fig. 3: Double immunofluorescence experiments demonstrated localization of liprin-alpha 2 with the postsynaptic protein GRIP along dendrites.. Experimental description: Rat hippocampal neuron cultures were prepared from hippocampi dissected from E18 rat embryos as described (Goslin and Banker, 1991).
Gene products: Ppfia2

Annotated activities:
1. activity of Ppfia2 [PMID 11931740]
   occurs in: postsynaptic specialization [PMID 11931740]